RGS16 (Homo sapiens): relations recorded in INOH
These relations were computed from reaction records, so a cited paper may support only one of the underlying steps. Where INOH names a whole class, such as kinases, every member is listed, tested or not.

RGS16 is in a complex with GNAI1 [PMID 14762218]; GNAI2 [PMID 14762218]; GNAQ [PMID 14762218]; GNAS [PMID 14762218].